An enzyme

## Reaction
- Release of N-terminal proline from a peptide

## Reactions in KEGG
- Peptide + H2O <=> L-Proline + Peptide (R00135)

## Pathways
- Arginine and proline metabolism (map00330)
- Metabolic pathways (map01100)

The enzyme described above: prolyl aminopeptidase
EC 3.4.11.5
Class: Hydrolases > Acting on peptide bonds (peptidases) > Aminopeptidases
Also called: proline aminopeptidase; Pro-X aminopeptidase; cytosol aminopeptidase V; proline iminopeptidase

## Comment
- A Mn2+-requiring enzyme present in the cytosol of mammalian and microbial cells. In contrast to the mammalian form, the bacterial form of the enzyme (type example of peptidase family S33) hydrolyses both polyproline and prolyl-2-naphthylamide. The mammalian enzyme, which is not specific for prolyl bonds, is possibly identical with EC 3.4.11.1, leucyl aminopeptidase.

## Orthologs
- cytosol aminopeptidase (LAP3, K11142): human LAP3
- proline iminopeptidase (pip, K01259): Arabidopsis PIP

## History
- EC 3.4.11.5 created 1965 as EC 3.4.1.4, transferred 1972 to EC 3.4.11.5

## References
- SARID S et al. Proline iminopeptidase. II. Purification and comparison with iminodipeptidase (prolinase). J Biol Chem 237:2207-12 (1962) PMID:14497218
- Nordwig A and Mayer H. The cleavage of prolyl peptides by kidney peptidases. Detection of a new peptidase capable of removing N-terminal proline. Hoppe Seylers Z Physiol Chem 354:380-3 (1973) PMID:4803482
- Turzynski A and Mentlein R. Prolyl aminopeptidase from rat brain and kidney. Action on peptides and identification as leucyl aminopeptidase. Eur J Biochem 190:509-15 (1990) PMID:2373079
